Regulon: araR regulon
Organism: Bacillus subtilis subsp. subtilis str. 168
Source: Abasy Atlas
Regulator gene: BSU33970, transcriptional repressor of the ara regulon (LacI family)

Repressed targets (13):
- araR (BSU33970), transcriptional repressor: weak evidence
- araP (BSU28740), L-arabinose transport system permease protein AraP: weak evidence
- araQ (BSU28730), L-arabinose transport system permease protein AraQ: weak evidence
- egsA (BSU28760), sn-glycerol-1-phosphate dehydrogenase [NAD+] (catabolic): weak evidence
- abfA (BSU28720), alpha-L-arabinofuranosidase: weak evidence
- abnA (BSU28810), arabinan-endo 1,5-alpha-L-arabinase: weak evidence
- araB (BSU28790), ribulokinase: weak evidence
- araA (BSU28800), L-arabinose isomerase: weak evidence
- araD (BSU28780), L-ribulose-5-phosphate 4-epimerase: weak evidence
- araE (BSU33960), arabinose-proton symporter: weak evidence
- abf2 (BSU28510), exo-alpha-L-arabinofuranosidase: weak evidence
- araN (BSU28750), arabinose-binding protein: weak evidence
- araL (BSU28770), arabinose operon protein AraL: weak evidence
